hsa-miR-365b-3p
Homo sapiens, miRTarBase

Content: experimentally tested microRNA to target interactions; genes are those of the organism named

Weak evidence from HITS-CLIP, PMID 19536157 (4):
CYB561D1, IFNLR1, MICOS10, SPOCD1

Weak evidence from HITS-CLIP, PMID 23313552 (1):
SLC43A3

Weak evidence from HITS-CLIP, PMID 23706177 (1):
- TMCO1 (transmembrane and coiled-coil domains 1)

Weak evidence from HITS-CLIP, PMID 23824327 (3):
ADCYAP1R1, APOL6, DEPTOR

Weak evidence from PAR-CLIP, PMID 20371350 (3):
- TLR3 (toll like receptor 3)
- ZNF644 (zinc finger protein 644)
- ADM (adrenomedullin)

Weak evidence from PAR-CLIP, PMID 21572407 (13):
FMC1-LUC7L2, ZBTB41, ANAPC16, LUC7L2, NUBP1, NUCKS1, ZNF254, SIX4, SLC2A3, YTHDF1, BTF3L4, CBFB, ZXDA

Weak evidence from PAR-CLIP, PMID 22012620 (5):
THBS2 ZNF675 DNAJC10 NOL9 KLRD1

Weak evidence from PAR-CLIP, PMID 22100165 (16):
VAMP3, XPR1, ABI2, AKT1, SREBF2, PHACTR2, AKAP12, STXBP2, CHD8, PCDH10, UBL3, ZWINT, NTAQ1, SLC7A14, RHEBP1, ACOX1

Weak evidence from PAR-CLIP, PMID 22291592 (5):
- G6PC1 (glucose-6-phosphatase catalytic subunit 1)
- DENND1B (DENN domain containing 1B)
- NPM3 (nucleophosmin/nucleoplasmin 3)
- DOK2 (docking protein 2)
- FAM76A (family with sequence similarity 76 member A)

Weak evidence from PAR-CLIP, PMID 23446348 (4):
PANK3, POLR1B, TMOD3, UBBP4

Weak evidence from PAR-CLIP, PMID 23592263 (19):
- KANSL1 (KAT8 regulatory NSL complex subunit 1)
- NKIRAS2 (NFKB inhibitor interacting Ras like 2)
- MCOLN2 (mucolipin TRP cation channel 2)
- RAC1 (Rac family small GTPase 1)
- SNRK (SNF related kinase)
- NUFIP2 (nuclear FMR1 interacting protein 2)
- ZNF148 (zinc finger protein 148)
- GXYLT1 (glucoside xylosyltransferase 1)
- FOXK2 (forkhead box K2)
- REL (REL proto-oncogene, NF-kB subunit)
- YRDC (yrdC N6-threonylcarbamoyltransferase domain containing)
- COMMD5 (COMM domain containing 5)
- TSPAN1 (tetraspanin 1)
- DNAJB4 (DnaJ heat shock protein family (Hsp40) member B4)
- MYLIP (myosin regulatory light chain interacting protein)
- VGLL4 (vestigial like family member 4)
- SGK1 (serum/glucocorticoid regulated kinase 1)
- UBB (ubiquitin B)
- CES3 (carboxylesterase 3)

Weak evidence from PAR-CLIP, PMID 23708386 (2):
- KPNA1 (karyopherin subunit alpha 1)
- PADI3 (peptidyl arginine deiminase 3)

Weak evidence from PAR-CLIP, PMID 24398324 (7):
- ANKRD11 (ankyrin repeat domain 11)
- CDS2 (CDP-diacylglycerol synthase 2)
- GALNT4 (polypeptide N-acetylgalactosaminyltransferase 4)
- PCMTD2 (protein-L-isoaspartate (D-aspartate) O-methyltransferase domain containing 2)
- POC1B-GALNT4 (POC1B-GALNT4 readthrough)
- SFT2D2 (SFT2 domain containing 2)
- XPO4 (exportin 4)

Weak evidence from PAR-CLIP, PMID 26701625 (4):
CS, CDKN1A, SLC71A2, HSPA8
